Subunit: GUCY1B1
Organism: Homo sapiens

Complexes listed under this subunit:
- GUCY1B1 x2 [PDB; PDB:2wz1]
- GUCY1A2-B3: GUCY1A2, GUCY1B1 [CORUM, Compleat, ComplexPortal, SIGNOR; PMID 23505436, 2466984, 14755292, 1683630]
- GUCY1A3-B3: GUCY1A1 x2, GUCY1B1 x2 [CORUM, Compleat, ComplexPortal, PDB, SIGNOR, hu.MAP2; PMID 36972843, 23505436, 2466984, 14755292, 1683630; PDB:3uvj, PDB:8hbe, PDB:4ni2, PDB:6JT0, PDB:6jt2, PDB:7d9r, PDB:6jt1, PDB:7d9t]